tnfrsf21 (ZFIN:ZDB-GENE-030131-5971)
Organism: Danio rerio
Type: Gene Ontology causal activity model

Annotated activities:
- tnfrsf21 acts causally upstream of or within sprouting angiogenesis [PMID 22340501]
- tnfrsf21 acts causally upstream of or within establishment of endothelial blood-brain barrier [PMID 22340501]